CURI complex
Organism: Saccharomyces cerevisiae S288C
Source: CYC2008 curated catalogue

Subunits:
CKB2
IFH1
RRP7
UTP22

Method: Affinity Capture-MS
References: PMID 17452446